7-cyano-7-deazaguanine biosynthesis: steps and enzymes across species

Class: Purine metabolism. Curated in 515 organisms.

Members:
- 7-cyano-7-deazaguanine synthase (EC 6.3.4.20), 506 proteins: 7-carboxy-7-carbaguanine + NH4(+) + 2 ATP = 7-cyano-7-carbaguanine + 2 AMP + 2 diphosphate + 2 H(+); 7-carboxy-7-carbaguanine + ATP + H(+) = 7-carboxyadenylyl-7-carbaguanine + diphosphate; 7-carboxyadenylyl-7-carbaguanine + NH4(+) = 7-amido-7-carbaguanine + AMP + 2 H(+); 7-amido-7-carbaguanine + ATP = 7-iminomethyladenylyl-7-carbaguanine + diphosphate; 7-iminomethyladenylyl-7-carbaguanine = 7-cyano-7-carbaguanine + AMP + H(+)
- 7-carboxy-7-deazaguanine synthase (EC 4.3.99.3), 40 proteins: 6-carboxy-5,6,7,8-tetrahydropterin + H(+) = 7-carboxy-7-carbaguanine + NH4(+)
- 6-carboxy-5,6,7,8-tetrahydropterin synthase (EC 4.1.2.50), 15 proteins: 7,8-dihydroneopterin 3'-triphosphate + H2O = 6-carboxy-5,6,7,8-tetrahydropterin + triphosphate + acetaldehyde + 2 H(+)
- 7-cyano-7-deazaguanine synthase 1 (EC 6.3.4.20), 7 proteins: 7-carboxy-7-carbaguanine + NH4(+) + 2 ATP = 7-cyano-7-carbaguanine + 2 AMP + 2 diphosphate + 2 H(+); 7-carboxy-7-carbaguanine + ATP + H(+) = 7-carboxyadenylyl-7-carbaguanine + diphosphate; 7-carboxyadenylyl-7-carbaguanine + NH4(+) = 7-amido-7-carbaguanine + AMP + 2 H(+); 7-amido-7-carbaguanine + ATP = 7-iminomethyladenylyl-7-carbaguanine + diphosphate; 7-iminomethyladenylyl-7-carbaguanine = 7-cyano-7-carbaguanine + AMP + H(+)
- 7-cyano-7-deazaguanine synthase 2 (EC 6.3.4.20), 7 proteins: 7-carboxy-7-carbaguanine + NH4(+) + 2 ATP = 7-cyano-7-carbaguanine + 2 AMP + 2 diphosphate + 2 H(+); 7-carboxy-7-carbaguanine + ATP + H(+) = 7-carboxyadenylyl-7-carbaguanine + diphosphate; 7-carboxyadenylyl-7-carbaguanine + NH4(+) = 7-amido-7-carbaguanine + AMP + 2 H(+); 7-amido-7-carbaguanine + ATP = 7-iminomethyladenylyl-7-carbaguanine + diphosphate; 7-iminomethyladenylyl-7-carbaguanine = 7-cyano-7-carbaguanine + AMP + H(+)
- Putative 6-carboxy-5,6,7,8-tetrahydropterin synthase (EC 4.1.2.50), 5 proteins: 7,8-dihydroneopterin 3'-triphosphate + H2O = 6-carboxy-5,6,7,8-tetrahydropterin + triphosphate + acetaldehyde + 2 H(+)
- Probable 6-carboxy-5,6,7,8-tetrahydropterin synthase (EC 4.1.2.50), 1 protein: 7,8-dihydroneopterin 3'-triphosphate + H2O = 6-carboxy-5,6,7,8-tetrahydropterin + triphosphate + acetaldehyde + 2 H(+)
